Caption: PKA-dependent signalling pathway is activated by various stimuli (e.g. mechanical forces and chemical ligands) regulating vessel growth. PKA signalling interacts with other intracellular pathways such as Akt and AMPK, converging onto the activation of eNOS that exerts multiple cellular functions synergistically leading to vessel growth. It should be pointed out that the actions of eNOS/NO on the phenotypes of ECs and SMCs may be context-specific dependent on several physiological and pathological conditions.
Paper: Emerging role of PKA/eNOS pathway in therapeutic angiogenesis for ischaemic tissue diseases. Shyamal C. Bir, et al. Cardiovasc Res. 2012 Jul 1;95(1):7-18. PMC3378310, F2
Pathway figure: PKA-dependent signalling pathway is activated by various stimuli (e.g
